Pathway: LPS lipid A biosynthesis
Organism: Microcystis aeruginosa (strain NIES-843 / IAM M-2473)

Class: Bacterial outer membrane biogenesis

Member: Bifunctional protein GlmU, gene glmU (MAE_59680), UniProt B0JJ82, EC 2.7.7.23, 2.3.1.157
  alpha-D-glucosamine 1-phosphate + acetyl-CoA = N-acetyl-alpha-D-glucosamine 1-phosphate + CoA + H(+) [RHEA:13725]
  N-acetyl-alpha-D-glucosamine 1-phosphate + UTP + H(+) = UDP-N-acetyl-alpha-D-glucosamine + diphosphate [RHEA:13509]
  Cofactors: Mg(2+)
  Location: Cytoplasm
  Evidence for the pathway: by sequence model
Member: UDP-3-O-acylglucosamine N-acyltransferase, gene lpxD (MAE_14680), UniProt B0JUA2, EC 2.3.1.191
  a UDP-3-O-[(3R)-3-hydroxyacyl]-alpha-D-glucosamine + a (3R)-hydroxyacyl-[ACP] = a UDP-2-N,3-O-bis[(3R)-3-hydroxyacyl]-alpha-D-glucosamine + holo-[ACP] + H(+) [RHEA:53836]
  Function: Catalyzes the N-acylation of UDP-3-O-acylglucosamine using 3-hydroxyacyl-ACP as the acyl donor. Is involved in the biosynthesis of lipid A, a phosphorylated glycolipid that anchors the lipopolysaccharide to the outer membrane of the cell.
  Evidence for the pathway: by sequence model
